# Polidocanol
KEGG compound C13493
Also called: Nonaethylene glycol monododecyl ether

[Properties]
  Formula: C30H62O10
  Exact mass: 582.4343
  Mol weight: 582.8073

[Cross-references]
  CAS: 3055-99-0
  PubChem: 853875
  ChEBI: 46859
  PDB-CCD: CE9[PDBj]
  NIKKAJI: J205.362D
